MNXR120994: chloroacetanilide N-alkylformylase

Reaction: N-(2-ethyl-6-methylphenyl)-2-chloroacetamide (MNXM165882) + 2 an oxidized ferredoxin [iron-sulfur] cluster (MNXM178) + ethyl formate (MNXM52766) + H2O (WATER) = 2 a reduced ferredoxin [iron-sulfur] cluster (MNXM169) + 2 H(+) (MNXM1) + acetochlor (MNXM40048) + O2 (MNXM735438)
Mass and charge balanced.
EC numbers: 1.14.15.23 (chloroacetanilide N-alkylformylase)

The same reaction in each source database:
- MetaCyc RXN-17549: acetochlor + dioxygen + 2 a reduced ferredoxin [iron-sulfur] cluster + 2 H+ => 2-chloro-N-(2-ethyl,6-methylphenyl)acetamide + ethyl formate + 2 an oxidized ferredoxin [iron-sulfur] cluster + H2O
